1,2-Dihydroxy-3,4-epoxy-1,2,3,4-tetrahydronaphthalene (cpd10481) in ModelSEED biochemistry

formula C10H10O3, charge 0, mass 178.0; SMILES OC1c2ccccc2C2OC2C1O; InChIKey XDSJRQRRQDAPNL-UHFFFAOYSA-N

KEGG C14784

Formed in:
- NADPH + O2 + H+ + 1,2-Dihydronaphthalene-1,2-diol => H2O + NADP + 1,2-Dihydroxy-3,4-epoxy-1,2,3,4-tetrahydronaphthalene (rxn04823)
- NADPH + O2 + H+ + cis-1,2-Dihydronaphthalene-1,2-diol => H2O + NADP + 1,2-Dihydroxy-3,4-epoxy-1,2,3,4-tetrahydronaphthalene (rxn15649)
- NADPH + O2 + H+ + trans-1,2-Dihydronaphthalene-1,2-diol => H2O + NADP + 1,2-Dihydroxy-3,4-epoxy-1,2,3,4-tetrahydronaphthalene (rxn15650)